PHKG2: pathway-derived functional interactions
Reactome functional interaction network. Organism: Homo sapiens.

- PHKG2 acts on [catalysis] PYGB, PYGL, PYGM.
- PHKG2 is acted on by [catalysis] PRKACA, PRKACB, PRKACG.
- PHKG2 is functionally linked, without direction, to [same complex] CALM3, PHKA2, PHKB.